Regulon: SoxR regulon
Organism: Shewanella woodyi ATCC 51908
Source: RegPrecise 3
Regulator type: Transcription factor
Regulation mode: repressor
Size: 1 genes in 1 operons
Method: comparative genomics reconstruction; positions are relative to the first gene's start codon
Biological process: Superoxide stress response
Effector: Paraquat
Regulator family: MerR
Regulator locus tag: Swoo_3439
Regulog: SoxR - Shewanellaceae

Regulated operons:
Operon soxR
  Site: AgtTaAAGTcgACTTtAaGT at -113 (score 4.4)
  soxR (Swoo_3439): Redox-sensitive transcriptional activator, MerR family
